PIK3CB-PIK3R1 complex
Homo sapiens, CORUM

The PI3K-AKT signaling pathway regulates cell survival, proliferation, and migration. An abnormal activation of PI3K plays an important role in cancer development. Overexpression of TRAF6 greatly enhances PI3K activation, leading to an increase in AKT phosphorylation and cell growth. TRAF6 ubiquitinates also both PIK3CB and the PIK3CB-PIK3R1 complex (PMID: 29729098).

Synonyms: GRB1-p110beta complex
Functions: regulation of cell growth; protein ubiquitination; phosphatidylinositol 3-kinase regulator activity; phosphatidylinositol 3-kinase regulatory subunit binding; phosphatidylinositol 3-kinase catalytic subunit binding; phosphatidylinositol 3-kinase binding
Disease: TRAF6 is involved in multiple human malignancies (PMID: 29729098).
Cell line: HEK293 cells
Purification: coimmunoprecipitation
Reference: PMID 29729098

Subunits (2):
- PIK3CB (phosphatidylinositol-4,5-bisphosphate 3-kinase catalytic subunit beta): Phosphatidylinositol 4,5-bisphosphate 3-kinase catalytic subunit beta isoform
- PIK3R1 (phosphoinositide-3-kinase regulatory subunit 1): Phosphatidylinositol 3-kinase regulatory subunit alpha
